Left side:
- 3-hydroxybenzyl alcohol: CHEBI:17069; formula C7H8O2, charge 0; SMILES OCc1cccc(O)c1
- reduced [NADPH--hemoprotein reductase]: GENERIC:11964; reactive part FMNH2 (CHEBI:57618)
- O2 [dioxygen]: CHEBI:15379; formula O2, charge 0; SMILES O=O
Right side:
- gentisyl alcohol: CHEBI:5325; formula C7H8O3, charge 0; SMILES OCc1cc(O)ccc1O
- oxidized [NADPH--hemoprotein reductase]: GENERIC:11965; reactive part FMN (CHEBI:58210)
- H2O [water]: CHEBI:15377; formula H2O, charge 0; SMILES O
- H(+) [hydron]: CHEBI:15378; formula H, charge 1; SMILES [H+]
Reaction SMILES (left to right): OCC1=CC(O)=CC=C1.CC1=C(C)C=C2C(=C1)NC1=C(NC(=O)NC1=O)N2C[C@H](O)[C@H](O)[C@H](O)COP(=O)([O-])[O-].O=O>>OCC1=CC(O)=CC=C1O.CC1=C(C)C=C2C(=C1)/N=C1/C(=O)[N-]C(=O)N=C1N2C[C@H](O)[C@H](O)[C@H](O)COP(=O)([O-])[O-].[H]O[H].[H+]
Status: approved, chemically balanced.

Enzymes curated in Swiss-Prot (3 proteins, 3 organisms):
- Aspergillus clavatus (strain ATCC 1007 / CBS 513.65 / DSM 816 / NCTC 3887 / NRRL 1 / QM 1276 / 107): patI, Cytochrome P450 monooxygenase patI (A1CFL6; physiological direction left-to-right; experimental; PMID:19383676)
- Penicillium expansum (Blue mold rot fungus): patI, Cytochrome P450 monooxygenase patI (A0A075TMP8; physiological direction left-to-right; experimental; PMID:30680886)
- Aspergillus aculeatus (strain ATCC 16872 / CBS 172.66 / WB 5094): acuD, Cytochrome P450 monooxygenase acuD (A0A1L9WN72; physiological direction left-to-right; curator inference; PMID:26374386)

Literature: PMID:30680886, PMID:19383676

These participants make up RHEA:62212: 3-hydroxybenzyl alcohol + reduced [NADPH--hemoprotein reductase] + O2 = gentisyl alcohol + oxidized [NADPH--hemoprotein reductase] + H2O + H(+)
Cross-references: MetaCyc RXN-15473
